Organism: Xylella fastidiosa (strain M12)

Member: tRNA (guanine-N(7)-)-methyltransferase, gene trmB (Xfasm12_2060), UniProt B0U509, EC 2.1.1.33
  guanosine(46) in tRNA + S-adenosyl-L-methionine = N(7)-methylguanosine(46) in tRNA + S-adenosyl-L-homocysteine [RHEA:42708]
  Evidence for the pathway: by sequence model

Pathway: N(7)-methylguanine-tRNA biosynthesis (trna modification) in Xylella fastidiosa (strain M12).
